Organism: Homo sapiens
Category: Metabolite Pathway / Drug Action

Summary
Rimantadine is an RNA synthesis inhibitor used to prevent influenza A infection.The mechanism of action of rimantadine is not fully understood. Rimantadine appears to exert its inhibitory effect early in the viral replicative cycle, possibly inhibiting the uncoating of the virus. It may play a role in the inhibition of the matrix protein 2 protein which is required for the uncoating of the protein. The inhibition of matrix protein 2 prevents the virus from replicating and further infecting cells.

Genes in the diagram
CDR20291_0805

Compounds and other labels in the diagram
Calcium; Inhibition; Manganese; Protein; Rimantadine

References
PMID 25792631, PMID 18669647, PMID 19215710, PMID 19917240, PMID 18620883

Pathway: Rimantadine Action Pathway (SMP0125980, PW127553)